Rnf41 (MGI:MGI:1914838)
Organism: Mus musculus
Type: Gene Ontology causal activity model

Annotated activities:
- Rnf41 has erythropoietin receptor binding [PMID 18495327]
- Rnf41 has interleukin-3 receptor binding [PMID 18495327]
- Rnf41 acts causally upstream of or within protein ubiquitination [PMID 22707723]
- Rnf41 acts causally upstream of or within protein polyubiquitination (input Epor) [PMID 18495327]
- Rnf41 acts causally upstream of or within regulation of gene expression [PMID 22707723]
- Rnf41 acts causally upstream of or within regulation of myeloid cell differentiation [PMID 18495327]
- Rnf41 acts causally upstream of or within obsolete positive regulation of DNA-binding transcription factor activity [PMID 22707723]
- Rnf41 acts causally upstream of or within negative regulation of cell population proliferation [GO_REF:0000008]
- Rnf41 acts causally upstream of or within regulation of phosphatidylinositol 3-kinase/protein kinase B signal transduction [GO_REF:0000008]
- Rnf41 acts causally upstream of or within negative regulation of cell migration [GO_REF:0000008]
- Rnf41 acts causally upstream of or within regulation of establishment of cell polarity [PMID 22707723]
- Rnf41 acts causally upstream of or within regulation of lymphocyte differentiation [PMID 18495327]
- Rnf41 acts causally upstream of or within regulation of MAPK cascade [GO_REF:0000008]
- Rnf41 acts causally upstream of or within negative regulation of mitophagy [PMID 24949970]
- Rnf41 has protein binding; input Cebpb [PMID 22707723]
- Rnf41 has protein binding; input Rtn4 [PMID 18986647]